4-Imidazoleacetate (cpd01831) in ModelSEED biochemistry

formula C5H6N2O2, charge 0, mass 125.0; SMILES O=C([O-])Cc1c[nH]c[nH+]1; InChIKey PRJKNHOMHKJCEJ-UHFFFAOYSA-N

Synonyms: 4-imidazoleacetic acid; Imidazole-4-acetate; Imidazoleacetic acid; imidazol-4-ylacetate anion; imidazol-4-ylacetate(1-); imidazole-4-acetate; imidazoleacetic acid

KEGG C02835; MetaCyc 4-IMIDAZOLEACETATE; ChEBI 57969; BiGG im4ac

Formed in:
- H2O + NAD + Imidazole acetaldehyde => NADH + H+ + 4-Imidazoleacetate (rxn02853, EC 1.2.1.3)
- H2O + Imidazole pyruvate => CO2 + H+ + 4-Imidazoleacetate (rxn02856)
Consumed in:
- NADH + O2 + 4-Imidazoleacetate => H2O + NAD + Imidazolone acetate (rxn02854, EC 1.14.13.5)
- H2O + ATP + PRPP + 4-Imidazoleacetate => ADP + Phosphate + PPi + 1-(5-Phosphoribosyl)imidazole-4-acetate (rxn02855, EC 6.3.4.8)
- NADH + O2 + 4-Imidazoleacetate <=> H2O + NAD (rxn44713, EC 1.14.13.5)
- H2O + ATP + PRPP + 4-Imidazoleacetate => ADP + Phosphate + PPi + 1-(5-phosphoribosyl)imidazole-4-acetate (rxn49068)